Transcription factor COE2 (gene EBF2, UniProt Q08DL5, BMDBP02392)

Organism: Bos taurus
Type: enzyme
General function: Involved in DNA binding
Specific function: Transcription factor that, in osteoblasts, activates the decoy receptor for RANKL, TNFRSF11B, which in turn regulates osteoclast differentiation. Acts in synergy with the Wnt-responsive LEF1/CTNNB1 pathway. Recognizes variations of the palindromic sequence 5'-ATTCCCNNGGGAATT-3' (By similarity).

Associated metabolites:
Zinc